Bongkrekic Acid
organism not stated, Comparative Toxicogenomics Database, MeSH D001865

Effects on cell and tissue processes:
- Bongkrekic Acid inhibits the reaction [Capsaicin results in increased apoptotic process], in Sensory Receptor Cells (PMID 14550768)
